A KEGG ortholog group

## Functional classification
KEGG Orthology (KO) > Brite Hierarchies > Protein families: genetic information processing > Messenger RNA biogenesis
KEGG Orthology (KO) > Brite Hierarchies > RNA family > Non-coding RNAs
Messenger RNA biogenesis > Prokaryotic type > Bacterial mRNA degradation factors > Other RNA degradation factors > Bacterial Small RNA Regulators
Non-coding RNAs > Other RNA > Unclassified

The ortholog described above: small regulatory RNA RseX
KEGG ortholog K18519
Symbol: rseX

## Genes in model organisms
Escherichia coli K-12 MG1655: rseX

## References
Douchin V et al. Down-regulation of porins by a small RNA bypasses the essentiality of the regulated intramembrane proteolysis protease RseP in Escherichia coli. J Biol Chem 281:12253-9 (2006) doi:10.1074/jbc.M600819200
Vogel J and Papenfort K. Small non-coding RNAs and the bacterial outer membrane. Curr Opin Microbiol 9:605-11 (2006) doi:10.1016/j.mib.2006.10.006
